Phytochrome signaling mechanisms and the control of plant development
Phytochrome signaling mechanisms and the control of plant development. Meng Chen, et al. Trends Cell Biol. ;21(11):664-671. PMC3205231, F3

There are two major signaling pathways: first, in the “blue” pathway, phys de-repress the positively acting transcriptional regulators, including HY5, LAF1 and HFR1, by inhibiting the COP1 and DET1 containing CUL4 E3 ubiquitin ligases; Second, in the “orange” pathway, phys trigger the degradation of the negatively acting transcriptional regulators PIFs. The activity of PIFs could be enhanced by the COP1/DET1 through HFR1 repression; the protein stability of at least PIF3 is promoted by COP1 through an unknown mechanism. The recently identified HMR acts early in the pathways and is involved in the degradation of PIFs and phyA as well as the inhibition of DET1.
